Type: protein
Organism: Human herpesvirus 4 strain B95-8

Targets:
[this protein] ([this protein], Human herpesvirus 4 strain B95-8) down-regulates the activity of IKK-complex (complex) (indirect). PMID 29659505
[this protein] ([this protein], Human herpesvirus 4 strain B95-8) down-regulates the quantity of SMAD2 by destabilization (indirect). PMID 17486072
[this protein] ([this protein], Human herpesvirus 4 strain B95-8) increases the expression of STAT1 by transcriptional regulation (indirect). PMID 17486072

Regulator: EBNA1
Identifier: P03211
Protein name: Epstein-Barr nuclear antigen 1